EC 1.12.5.1: hydrogen:quinone oxidoreductase

Reaction catalysed:
- H2 + a menaquinone = a menaquinol
Other names: hydrogen:menaquinone oxidoreductase; hydrogen-ubiquinone oxidoreductase; membrane-bound hydrogenase; quinone-reactive Ni/Fe-hydrogenase
Comments:
- Also catalyzes the reduction of water-soluble quinones (e.g. 2,3-dimethylnaphthoquinone) or viologen dyes (benzylviologen or methylviologen) by H2.
- Formerly EC 1.12.99.3.
Class: Oxidoreductases (EC 1.-.-.-) > Acting on hydrogen as donors (EC 1.12.-.-) > With a quinone or similar compound as acceptor (EC 1.12.5.-)
Rhea reactions: H2 + a menaquinone = a menaquinol (RHEA:18641)
Cofactors recorded on its proteins: Ni(2+) (1), [4Fe-4S] cluster (1), [3Fe-4S] cluster (1)

Swiss-Prot proteins (2 in 1 organisms):
- Wolinella succinogenes (strain ATCC 29543 / DSM 1740 / CCUG 13145 / JCM 31913 / LMG 7466 / NCTC 11488 / FDC 602W) (Vibrio succinogenes): hydB (P31883), hydA (P31884)
